MNXR183968: reaction in the MetaNetX namespace

Reaction: 2 Peptides-holder + H(+) = Caseins + H2O
Mass and charge balanced.
Compounds:
- Peptides-holder (MNXM1091371; seedM:cpd36163), C2H3NO2*2, charge 0, SMILES [*][NH2+][C@@H]([*])C(=O)[O-]
- H(+) (MNXM1; mnx:PROTON), H, charge 1, SMILES [H+]
- Caseins (MNXM497010; seedM:cpd26680), C4H5N2O3*4, charge 1, SMILES [*][NH2+][C@@H]([*])C(=O)N[C@@H]([*])C(=O)O[*]
- H2O (WATER; mnx:WATER), H2O, charge 0, SMILES [H]O[H]
EC numbers: 3.4.21.101 (xanthomonalisin); 3.4.21.32 (brachyurin); 3.4.22.52 (calpain-1); 3.4.22.53 (calpain-2); 3.4.22.54 (calpain-3); 3.4.22.55 (caspase-2); 3.4.22.56 (caspase-3); 3.4.22.57 (caspase-4); 3.4.22.58 (caspase-5); 3.4.22.62 (caspase-9); 3.4.22.63 (caspase-10); 3.4.22.65 (peptidase 1 (mite)); 3.4.23.4 (chymosin); 3.4.24.26 (pseudolysin); 3.4.24.56 (insulysin); 3.4.24.68 (tentoxilysin)

The same reaction in each source database:
- ModelSEED rxn41306: H2O + Caseins = H+ + 2 Peptides-holder
